glutamate:sodium symporter (Sodium/glutamate symport carrier protein, gltS, UniProt P0AER8)

Organism: Escherichia coli K-12

Transport:
L-Glutamic acid: Periplasmic Space => Cytosol; Sodium: Periplasmic Space => Cytosol (Active); transporter in Inner Membrane

Function:
Involved in glutamate:sodium symporter activity. Catalyzes the sodium-dependent uptake of extracellular glutamate.